Iron (II) chloride tetrahydrate (cpd30647) in ModelSEED biochemistry

Synonyms: FeCl2-4H2O; Ferrous chloride tetrahydrate; Iron chloride tetrahydrate

Formed in:
- Iron (II) chloride tetrahydrate [inside] <=> Iron (II) chloride tetrahydrate [outside] (rxn39150)